acetyl-CoA hydrolase (ACH1, UniProt P32316)

Organism: Saccharomyces cerevisiae S288C
EC: 3.1.2.1

Function
Presumably involved in regulating the intracellular acetyl-CoA pool for fatty acid and cholesterol synthesis and fatty acid oxidation. It may be involved in overall regulation of acetylation during melatonin synthesis.

Reactions catalysed
Acetyl-CoA + Water => Coenzyme A + Acetic acid